Candidate Homo sapiens genes, from OCR of the figure and alias matching: IL1B, SIRT1, MAP4K4, IL16
Candidate Mus musculus genes, from OCR of the figure and alias matching: Sirt1, Map4k4, Il16

Caption: The AMPK and JNK signaling pathways are shown above. Besides the circulatory regulation of AMPK-SIRT1-LKB1, AMPK indirectly regulates NF-κB p65 by SIRT1. Additionally, AMPK might induce the association of PGC-1α. The interaction of NF-κB and IκB might result in nuclear accumulation and activation of NF-κB, leading to IL-10, IL-1β, and IL-6 transcriptions and expressions. Likewise, TNF-α inhibits AMPK via upregulation of protein phosphatase 2C (PP2C). In the JNK signaling pathway, the main pathway is that TNF-α activates Map4k4 by combining with TNFR1 to inhibit PPARγ. Nevertheless, TNF-α activates NF-κB by phosphorylation of JNK1/2. PPARγ might block the interaction of NF-κB and IκB.
Paper: Adipose Tissue-Specialized Immunologic Features Might Be the Potential Therapeutic Target of Prospective Medicines for Obesity. Fan Yao, et al. J Diabetes Res. 2017;2017:4504612. PMC5390594, F1
Pathway figure: AMPK and JNK signaling pathways are shown above
